Organism: Rhodobacter sphaeroides 2.4.1
Source: RegPrecise 3
Regulator type: RNA regulatory element
Size: 9 genes in 2 operons
Method: comparative genomics reconstruction; positions are relative to the first gene's start codon

Regulated operons:
- thiB-thiP-thiQ. Element: GTCCCACCTCGGGGT... at -88 (score 63.9). Genes: thiB (RSP_1391): Thiamin ABC transporter, substrate-binding component; thiP (RSP_1392): Thiamin ABC transporter, transmembrane component; thiQ (RSP_1393): Thiamin ABC transporter, ATPase component / Thiamine transport ATP-binding protein thiQ.
- thiM-thiE-thiD-thiY-thiZ-thiX. Element: TCCGGAGTGACAGGG... at -146 (score 54.3). Genes: thiM (RSP_0649): Hydroxyethylthiazole kinase (EC 2.7.1.50); thiE (RSP_0648): Thiamin-phosphate pyrophosphorylase (EC 2.5.1.3); thiD (RSP_0647): Phosphomethylpyrimidine kinase (EC 2.7.4.7); thiY (RSP_0646): Hydroxymethylpyrimidine ABC transporter, substrate-binding component; thiZ (RSP_0645): Hydroxymethylpyrimidine ABC transporter, ATPase component; thiX (RSP_0644): Hydroxymethylpyrimidine ABC transporter, transmembrane component.

Regulon: TPP regulon
Biological process: Thiamine biosynthesis
Effector: Thiamine pyrophosphate
Regulator family: RF00059
Regulog: TPP - Rhodobacterales
